iCstr1197FB23 (BioModels MODEL2304270003): Biosynthesis of amino acids
Organism: Corynebacterium striatum
94 reactions and 106 genes.

1. Acetylornithine deacetylase (ACODA), EC 3.5.1.14, 3.5.1.16
   N2-Acetyl-L-ornithine + H2O -> Acetate + L-Ornithine  (default)
   Genes: I6J27_12320 or I6J27_13345 or I6J27_06440

2. Ornithine carbamoyltransferase (OCBT), EC 2.1.3.3
   Carbamoyl phosphate + L-Ornithine <-> L-Citrulline + H+ + Phosphate  (default)
   Genes: I6J27_09140

3. Argininosuccinate synthase (ARGSS), EC 6.3.4.5
   L-Aspartate + ATP + L-Citrulline -> AMP + N(omega)-(L-Arginino)succinate + H+ + Diphosphate  (default)
   Genes: I6J27_09150

4. Argininosuccinate lyase (ARGSL), EC 4.3.2.1
   N(omega)-(L-Arginino)succinate <-> L-Arginine + Fumarate  (default)
   Genes: I6J27_09155

5. Arginase (ARGN_1), EC 3.5.3.1
   L-Arginine + H2O -> L-Ornithine + Urea  (default)

6. Ornithine cyclodeaminase (ORNCD), EC 4.3.1.12
   L-Ornithine <-> Ammonium + L-Proline  (default)
   Genes: I6J27_12810

7. Ornithine transacetylase (ORNTAC), EC 2.3.1.35
   N2-Acetyl-L-ornithine + L-Glutamate <-> N-Acetyl-L-glutamate + L-Ornithine  (default)
   Genes: I6J27_09125

8. Acetylglutamate kinase (ACGK), EC 2.7.2.8
   N-Acetyl-L-glutamate + ATP -> N-Acetyl-L-glutamyl 5-phosphate + ADP  (default)
   Genes: I6J27_09130

9. N-acetyl-g-glutamyl-phosphate reductase (AGPR), EC 1.2.1.38
   N-Acetyl-L-glutamate 5-semialdehyde + NADP+ + Phosphate <-> N-Acetyl-L-glutamyl 5-phosphate + H+ + NADPH  (default)
   Genes: I6J27_09120

10. S-adenosylhomocysteine nucleosidase (AHCYSNS), EC 3.2.2.9
   S-Adenosyl-L-homocysteine + H2O -> Adenine + S-Ribosyl-L-homocysteine  (default)
   Genes: I6J27_04530

11. S-ribosylhomocysteine cleavage enzyme (RHCCE), EC 4.4.1.21
   S-Ribosyl-L-homocysteine -> 4,5-dihydroxy-2,3-pentanedione + L-Homocysteine  (default)
   Genes: I6J27_01175

12. Methionine synthase (METS), EC 2.1.1.13
   5-Methyltetrahydrofolate + L-Homocysteine -> L-Methionine + 5,6,7,8-Tetrahydrofolate  (default)
   Genes: I6J27_03135

13. Methionine adenosyltransferase (METAT), EC 2.5.1.6
   ATP + H2O + L-Methionine -> S-Adenosyl-L-methionine + Phosphate + Diphosphate  (default)
   Genes: I6J27_09935

14. Glycine hydroxymethyltransferase, reversible (GHMT2r), EC 2.1.2.1
   L-Serine + 5,6,7,8-Tetrahydrofolate <-> Glycine + H2O + 5,10-Methylenetetrahydrofolate  (default)
   Genes: I6J27_11415

15. 5 methyltetrahydropteroyltriglutamate homocysteine S methyltransferase (MHPGLUT), EC 2.1.1.14
   L-Homocysteine + 5 Methyltetrahydropteroyltri L glutamate C25H36N8O12 -> Tetrahydropteroyltri L glutamate C24H34N8O12 + L-Methionine  (default)
   Genes: I6J27_03135

16. Aspartate kinase (ASPK), EC 2.7.2.4
   L-Aspartate + ATP <-> 4-Phospho-L-aspartate + ADP  (default)
   Genes: I6J27_02055

17. Aspartate-semialdehyde dehydrogenase (ASAD), EC 1.2.1.11
   L-Aspartate 4-semialdehyde + NADP+ + Phosphate <-> 4-Phospho-L-aspartate + H+ + NADPH  (default)
   Genes: I6J27_02050

18. ATP phosphoribosyltransferase (ATPPRT), EC 2.4.2.17
   ATP + 5-Phospho-alpha-D-ribose 1-diphosphate + 6 H+ -> Diphosphate + 1-(5-Phosphoribosyl)-ATP  (default)
   Genes: I6J27_09595

19. Phosphoribosyl-ATP pyrophosphatase (PRATPP), EC 3.6.1.31
   H2O + 1-(5-Phosphoribosyl)-ATP -> 7 H+ + Diphosphate + 1-(5-Phosphoribosyl)-AMP  (default)
   Genes: I6J27_09600

20. Phosphoribosyl-AMP cyclohydrolase (PRAMPC), EC 3.5.4.19
   H2O + 1-(5-Phosphoribosyl)-AMP -> 1-(5-Phosphoribosyl)-5-[(5-phosphoribosylamino)methylideneamino]imidazole-4-carboxamide  (default)
   Genes: I6J27_07605

21. 1-(5-phosphoribosyl)-5-[(5-phosphoribosylamino)methylideneamino)imidazole-4-carboxamide isomerase (PRMICI), EC 5.3.1.16
   1-(5-Phosphoribosyl)-5-[(5-phosphoribosylamino)methylideneamino]imidazole-4-carboxamide <-> 5-[(5-phospho-1-deoxyribulos-1-ylamino)methylideneamino]-1-(5-phosphoribosyl)imidazole-4-carboxamide  (default)
   Genes: I6J27_07590

22. Imidazole-glycerol-3-phosphate synthase (IG3PS), EC 2.4.2.-, 4.1.3.-
   L-Glutamine + 5-[(5-phospho-1-deoxyribulos-1-ylamino)methylideneamino]-1-(5-phosphoribosyl)imidazole-4-carboxamide -> 5-Amino-1-(5-Phospho-D-ribosyl)imidazole-4-carboxamide + D-erythro-1-(Imidazol-4-yl)glycerol 3-phosphate + L-Glutamate + H+  (default)
   Genes: I6J27_07585 and I6J27_07600

23. Imidazoleglycerol-phosphate dehydratase (IGPDH), EC 4.2.1.19
   D-erythro-1-(Imidazol-4-yl)glycerol 3-phosphate -> H2O + 3-(Imidazol-4-yl)-2-oxopropyl phosphate  (default)
   Genes: I6J27_07570

24. Histidinol-phosphate transaminase (HSTPT), EC 2.6.1.9
   L-Glutamate + 3-(Imidazol-4-yl)-2-oxopropyl phosphate -> 2-Oxoglutarate + L-Histidinol phosphate  (default)
   Genes: I6J27_07565 or I6J27_02415

25. 2 aminoadipate transaminase (AATA), EC 2.6.1.39
   2 Oxoadipate + L-Glutamate <-> L 2 Aminoadipate + 2-Oxoglutarate  (default)
   Genes: I6J27_02120

26. Acetylornithine transaminase (ACOTA), EC 2.6.1.11
   N2-Acetyl-L-ornithine + 2-Oxoglutarate <-> N-Acetyl-L-glutamate 5-semialdehyde + L-Glutamate  (default)
   Genes: I6J27_09135

27. N-acetylglutamate synthase (ACGS), EC 2.3.1.1
   Acetyl-CoA + L-Glutamate -> N-Acetyl-L-glutamate + CoA + H+  (default)

28. L-alanine transaminase (ALATA_L), EC 2.6.1.2
   2-Oxoglutarate + L-Alanine <-> L-Glutamate + Pyruvate  (default)
   Genes: I6J27_11120 or I6J27_04475

29. Aspartate transaminase (ASPTA), EC 2.6.1.1
   2-Oxoglutarate + L-Aspartate <-> L-Glutamate + Oxaloacetate  (default)
   Genes: I6J27_12850 or I6J27_04475

30. Glutamine synthetase (GLNS), EC 6.3.1.2
   ATP + L-Glutamate + Ammonium -> ADP + L-Glutamine + H+ + Phosphate  (default)
   Genes: I6J27_07110 or I6J27_06985

31. Anthranilate synthase (ANS), EC 4.1.3.27
   Chorismate + L-Glutamine -> Anthranilate + L-Glutamate + H+ + Pyruvate  (default)
   Genes: I6J27_03430 or (I6J27_03425 and I6J27_03435) or (I6J27_03430 and I6J27_03435)

32. Anthranilate phosphoribosyltransferase (ANPRT), EC 2.4.2.18
   Anthranilate + 5-Phospho-alpha-D-ribose 1-diphosphate -> Diphosphate + N-(5-Phospho-D-ribosyl)anthranilate  (default)
   Genes: I6J27_03425 or I6J27_03430

33. Phosphoribosylanthranilate isomerase (irreversible) (PRAIi), EC 5.3.1.24
   N-(5-Phospho-D-ribosyl)anthranilate -> 1-(2-Carboxyphenylamino)-1-deoxy-D-ribulose 5-phosphate  (default)
   Genes: I6J27_07590 or I6J27_03420

34. Indole-3-glycerol-phosphate synthase (IGPS), EC 4.1.1.48
   1-(2-Carboxyphenylamino)-1-deoxy-D-ribulose 5-phosphate + H+ -> C'-(3-Indolyl)-glycerol 3-phosphate + CO2 + H2O  (default)
   Genes: I6J27_07615 or I6J27_03420 or I6J27_03430

35. Tryptophan synthase (indoleglycerol phosphate) (TRPS1), EC 4.2.1.20
   C'-(3-Indolyl)-glycerol 3-phosphate + L-Serine -> Glyceraldehyde 3-phosphate + H2O + L-Tryptophan  (default)
   Genes: I6J27_03415 or (I6J27_03410 and I6J27_03415)

36. Glyceraldehyde-3-phosphate dehydrogenase (GAPD), EC 1.2.1.12, 1.2.1.59
   Glyceraldehyde 3-phosphate + NAD+ + Phosphate <-> 3-Phospho-D-glyceroyl phosphate + H+ + NADH  (default)
   Genes: I6J27_09860 or I6J27_11630

37. Phosphoglycerate kinase (PGK), EC 2.7.2.3
   3-Phospho-D-glycerate + ATP <-> 3-Phospho-D-glyceroyl phosphate + ADP  (default)
   Genes: I6J27_09855

38. Transaldolase (TALA), EC 2.2.1.2
   Glyceraldehyde 3-phosphate + Sedoheptulose 7-phosphate <-> D-Erythrose 4-phosphate + D-Fructose 6-phosphate  (default)
   Genes: I6J27_09825

39. 3-deoxy-D-arabino-heptulosonate 7-phosphate synthetase (DDPA), EC 2.5.1.54
   D-Erythrose 4-phosphate + H2O + Phosphoenolpyruvate -> 2-Dehydro-3-deoxy-D-arabino-heptonate 7-phosphate + Phosphate  (default)
   Genes: I6J27_07275

40. 3-dehydroquinate synthase (DHQS), EC 4.2.3.4
   2-Dehydro-3-deoxy-D-arabino-heptonate 7-phosphate -> 3-Dehydroquinate + Phosphate  (default)
   Genes: I6J27_08965

41. 3-dehydroquinate dehydratase, irreversible (DHQTi), EC 4.2.1.10
   3-Dehydroquinate -> 3-Dehydroshikimate + H2O  (default)
   Genes: I6J27_04635 or I6J27_08970

42. Shikimate dehydrogenase (SHK3Dr), EC 1.1.1.25, 1.1.1.282
   3-Dehydroshikimate + H+ + NADPH <-> NADP+ + Shikimate  (default)
   Genes: I6J27_08945

43. Shikimate kinase (SHKK), EC 2.7.1.71
   ATP + Shikimate -> ADP + H+ + Shikimate 5-phosphate  (default)
   Genes: I6J27_08960

44. 3-phosphoshikimate 1-carboxyvinyltransferase (PSCVT), EC 2.5.1.19
   Phosphoenolpyruvate + Shikimate 5-phosphate <-> 5-O-(1-Carboxyvinyl)-3-phosphoshikimate + Phosphate  (default)
   Genes: I6J27_12560

45. Chorismate synthase (CHORS), EC 4.2.3.5
   5-O-(1-Carboxyvinyl)-3-phosphoshikimate -> Chorismate + Phosphate  (default)
   Genes: I6J27_08955

46. Chorismate mutase (CHORM), EC 5.4.99.5
   Chorismate -> Prephenate  (default)
   Genes: I6J27_12010

47. Prephenate dehydrogenase (PPND), EC 1.3.1.12
   NAD+ + Prephenate -> 3-(4-Hydroxyphenyl)pyruvate + CO2 + NADH  (default)
   Genes: I6J27_02260

48. Tyrosine transaminase (TYRTA), EC 2.6.1.1, 2.6.1.5, 2.6.1.57, 2.6.1.9
   2-Oxoglutarate + L-Tyrosine <-> 3-(4-Hydroxyphenyl)pyruvate + L-Glutamate  (default)
   Genes: I6J27_12850 or I6J27_13525 or I6J27_04475

49. Glutamate 5-kinase (GLU5K), EC 2.7.2.11
   ATP + L-Glutamate -> ADP + L-Glutamate 5-phosphate  (default)
   Genes: I6J27_06300

50. Glutamate-5-semialdehyde dehydrogenase (G5SD), EC 1.2.1.41
   L-Glutamate 5-phosphate + H+ + NADPH -> L-Glutamate 5-semialdehyde + NADP+ + Phosphate  (default)
   Genes: I6J27_06350

51. Isoleucine transaminase (ILETA), EC 2.6.1.42
   2-Oxoglutarate + L-Isoleucine <-> (S)-3-Methyl-2-oxopentanoate + L-Glutamate  (default)
   Genes: I6J27_07170

52. Leucine transaminase (LEUTA), EC 2.6.1.42, 2.6.1.6, 2.6.1.67
   2-Oxoglutarate + L-Leucine <-> 4-Methyl-2-oxopentanoate + L-Glutamate  (default)
   Genes: I6J27_07170

53. Phenylalanine transaminase (PHETA1), EC 2.6.1.1, 2.6.1.5, 2.6.1.57, 2.6.1.9
   2-Oxoglutarate + L-Phenylalanine <-> L-Glutamate + Phenylpyruvate  (default)
   Genes: I6J27_12850 or I6J27_13525 or I6J27_04475

54. Phosphoserine transaminase (PSERT), EC 2.6.1.52
   3-Phosphohydroxypyruvate + L-Glutamate -> 2-Oxoglutarate + O-Phospho-L-serine  (default)
   Genes: I6J27_12175

55. Isocitrate dehydrogenase (NADP) (ICDHyr), EC 1.1.1.42
   Isocitrate + NADP+ <-> 2-Oxoglutarate + CO2 + NADPH  (default)
   Genes: I6J27_13485 or I6J27_13450

56. Succinyldiaminopimelate transaminase (SDPTA), EC 2.6.1.17
   2-Oxoglutarate + N-Succinyl-LL-2,6-diaminoheptanedioate <-> L-Glutamate + N-Succinyl-2-L-amino-6-oxoheptanedioate  (default)
   Genes: I6J27_09135 or I6J27_11120 or I6J27_12245

57. Valine transaminase (VALTA), EC 2.6.1.42, 2.6.1.6
   2-Oxoglutarate + L-Valine <-> 3-Methyl-2-oxobutanoate + L-Glutamate  (default)
   Genes: I6J27_07170

58. 2-isopropylmalate synthase (IPPS), EC 2.3.3.13
   3-Methyl-2-oxobutanoate + Acetyl-CoA + H2O -> 3-Carboxy-3-hydroxy-4-methylpentanoate + CoA + H+  (default)
   Genes: I6J27_02070

59. Phosphoserine phosphatase (L-serine) (PSP_L), EC 3.1.3.3
   H2O + O-Phospho-L-serine -> Phosphate + L-Serine  (default)
   Genes: I6J27_09710 or (I6J27_00960 and I6J27_03060 and I6J27_05545)

60. Serine O-acetyltransferase (SERAT), EC 2.3.1.30
   Acetyl-CoA + L-Serine <-> O-Acetyl-L-serine + CoA  (default)
   Genes: I6J27_05395

61. Cysteine synthase (CYSS), EC 2.5.1.47, 2.5.1.65
   O-Acetyl-L-serine + Hydrogen sulfide -> Acetate + L-Cysteine  (default)
   Genes: I6J27_05400

62. O-succinylhomoserine lyase (L-cysteine) (SHSL1), EC 2.5.1.48
   L-Cysteine + O-Succinyl-L-homoserine -> L-Cystathionine + H+ + Succinate  (default)
   Genes: I6J27_05835

63. Cystathionine b-lyase (CYSTL), EC 4.4.1.8
   L-Cystathionine + H2O -> L-Homocysteine + Ammonium + Pyruvate  (default)
   Genes: I6J27_06505

64. 2-aceto-2-hydroxybutanoate synthase (ACHBS), EC 2.2.1.6
   2-Oxobutanoate + H+ + Pyruvate -> (S)-2-Aceto-2-hydroxybutanoate + CO2  (default)
   Genes: I6J27_10370 or I6J27_10375 or I6J27_12730

65. Acetolactate synthase (ACLS), EC 2.2.1.6
   H+ + 2 Pyruvate -> (S)-2-Acetolactate + CO2  (default)
   Genes: I6J27_12730 or (I6J27_10370 and I6J27_10375)

66. Pyruvate carboxylase (PC), EC 6.4.1.1
   ATP + Bicarbonate + Pyruvate -> ADP + H+ + Oxaloacetate + Phosphate  (default)
   Genes: I6J27_13300

67. Citrate synthase (CS), EC 2.3.3.1, 2.3.3.16, 2.3.3.3
   Acetyl-CoA + H2O + Oxaloacetate -> Citrate + CoA + H+  (default)
   Genes: I6J27_12170

68. Aconitate hydratase (ACONT), EC 4.2.1.3
   Citrate <-> Isocitrate  (default)
   Genes: I6J27_09695

69. L-serine deaminase (SERD_L), EC 4.3.1.15, 4.3.1.17, 4.3.1.19
   L-Serine -> Ammonium + Pyruvate  (default)
   Genes: I6J27_08380 or I6J27_08845

70. Prephenate dehydratase (PPNDH), EC 4.2.1.51, 4.2.1.91
   H+ + Prephenate -> CO2 + H2O + Phenylpyruvate  (default)
   Genes: I6J27_04090

71. Transketolase (TKT2), EC 2.2.1.1
   D-Erythrose 4-phosphate + D-Xylulose 5-phosphate <-> D-Fructose 6-phosphate + Glyceraldehyde 3-phosphate  (default)
   Genes: I6J27_09820

72. Triose-phosphate isomerase (TPI), EC 5.3.1.1
   Dihydroxyacetone phosphate <-> Glyceraldehyde 3-phosphate  (default)
   Genes: I6J27_09850

73. Asparagine synthase (glutamine-hydrolysing) (ASNS1), EC 6.3.5.4
   L-Aspartate + ATP + L-Glutamine + H2O -> AMP + L-Asparagine + L-Glutamate + H+ + Diphosphate  (default)
   Genes: I6J27_07205

74. Histidinol-phosphatase (HISTP), EC 3.1.3.15
   H2O + L-Histidinol phosphate -> L-Histidinol + Phosphate  (default)
   Genes: I6J27_07570 or I6J27_12370

75. Histidinol dehydrogenase (HISTD), EC 1.1.1.23
   H2O + L-Histidinol + 2 NAD+ -> 3 H+ + L-Histidine + 2 NADH  (default)
   Genes: I6J27_07560

76. Dihydroxy-acid dehydratase (2,3-dihydroxy-3-methylbutanoate) (DHAD1), EC 4.2.1.9
   (R)-2,3-Dihydroxy-3-methylbutanoate -> 3-Methyl-2-oxobutanoate + H2O  (default)
   Genes: I6J27_10385

77. Dihydroxy-acid dehydratase (2,3-dihydroxy-3-methylpentanoate) (DHAD2), EC 4.2.1.9
   (R)-2,3-Dihydroxy-3-methylpentanoate -> (S)-3-Methyl-2-oxopentanoate + H2O  (default)
   Genes: I6J27_10385

78. Enolase (ENO), EC 4.2.1.11
   D-Glycerate 2-phosphate <-> H2O + Phosphoenolpyruvate  (default)
   Genes: I6J27_11505

79. Pyruvate kinase (PYK), EC 2.7.1.40
   ADP + H+ + Phosphoenolpyruvate -> ATP + Pyruvate  (default)
   Genes: I6J27_07625

80. Homoserine dehydrogenase (NADPH) (HSDy), EC 1.1.1.3
   L-Homoserine + NADP+ <-> L-Aspartate 4-semialdehyde + H+ + NADPH  (default)
   Genes: I6J27_10800

81. Homoserine kinase (HSK), EC 2.7.1.39
   ATP + L-Homoserine -> ADP + H+ + O-Phospho-L-homoserine  (default)
   Genes: I6J27_10795

82. Threonine synthase (THRS), EC 4.2.3.1
   H2O + O-Phospho-L-homoserine -> Phosphate + L-Threonine  (default)
   Genes: I6J27_07020

83. Threonine aldolase (THRA), EC 4.1.2.48, 4.1.2.5
   L-Threonine -> Acetaldehyde + Glycine  (default)
   Genes: I6J27_13730

84. L-threonine deaminase (THRD_L), EC 4.3.1.19
   L-Threonine -> 2-Oxobutanoate + Ammonium  (default)
   Genes: I6J27_07500 or I6J27_08380

85. Homoserine O-succinyltransferase (HSST), EC 2.3.1.46
   L-Homoserine + Succinyl-CoA -> CoA + O-Succinyl-L-homoserine  (default)

86. Pyrroline-5-carboxylate reductase (P5CR), EC 1.5.1.2
   1-Pyrroline-5-carboxylate + 2 H+ + NADPH -> NADP+ + L-Proline  (default)
   Genes: I6J27_00975

87. Pyrroline-5-carboxylate reductase(nadh) (P5CRx), EC 1.5.1.2, 1.5.99.8
   1-Pyrroline-5-carboxylate + 2 H+ + NADH -> NAD+ + L-Proline  (default)
   Genes: I6J27_00975

88. Phosphoglycerate mutase (PGM), EC 5.4.2.1, 5.4.2.11, 5.4.2.12
   D-Glycerate 2-phosphate <-> 3-Phospho-D-glycerate  (default)
   Genes: I6J27_00860 or I6J27_01005 or I6J27_04095 or I6J27_06365

89. Phosphoglycerate dehydrogenase (PGCD), EC 1.1.1.95
   3-Phospho-D-glycerate + NAD+ -> 3-Phosphohydroxypyruvate + H+ + NADH  (default)
   Genes: I6J27_10275 or I6J27_06305

90. Ribulose 5-phosphate 3-epimerase (RPE), EC 5.1.3.1
   D-Ribulose 5-phosphate <-> D-Xylulose 5-phosphate  (default)
   Genes: I6J27_09910

91. Succinyl-diaminopimelate desuccinylase (SDPDS), EC 3.5.1.18
   H2O + N-Succinyl-LL-2,6-diaminoheptanedioate -> LL-2,6-Diaminoheptanedioate + Succinate  (default)
   Genes: I6J27_11080 or I6J27_12320 or I6J27_02755

92. Diaminopimelate epimerase (DAPE), EC 5.1.1.7
   LL-2,6-Diaminoheptanedioate <-> Meso-2,6-Diaminoheptanedioate  (default)
   Genes: I6J27_08255

93. Diaminopimelate decarboxylase (DAPDC), EC 4.1.1.20
   Meso-2,6-Diaminoheptanedioate + H+ -> CO2 + L-Lysine  (default)
   Genes: I6J27_10805

94. Tetrahydrodipicolinate succinylase (THDPS), EC 2.3.1.117
   H2O + Succinyl-CoA + 2,3,4,5-Tetrahydrodipicolinate -> CoA + N-Succinyl-2-L-amino-6-oxoheptanedioate  (default)
   Genes: I6J27_11090

Genes: I6J27_02120, I6J27_09130, I6J27_10370, I6J27_10375, I6J27_12730, I6J27_12320, I6J27_13345, I6J27_06440, I6J27_09695, I6J27_09135, I6J27_09120, I6J27_04530, I6J27_11120, I6J27_04475, I6J27_03425, I6J27_03430, I6J27_03435, I6J27_09155, I6J27_09150, I6J27_02050, I6J27_07205, I6J27_02055, I6J27_12850, I6J27_09595, I6J27_12010, I6J27_08955, I6J27_12170, I6J27_05400, I6J27_06505, I6J27_10805, I6J27_08255, I6J27_07275, I6J27_10385, I6J27_08965, I6J27_04635, I6J27_08970, I6J27_11505, I6J27_06350, I6J27_09860, I6J27_11630, I6J27_11415, I6J27_07110, I6J27_06985, I6J27_06300, I6J27_07560, I6J27_07570, I6J27_12370, I6J27_10800, I6J27_10795, I6J27_07565, I6J27_02415, I6J27_13485, I6J27_13450, I6J27_07585, I6J27_07600, I6J27_07615, I6J27_03420, I6J27_07170, I6J27_02070, I6J27_09935, I6J27_03135, I6J27_09140, I6J27_12810, I6J27_09125, I6J27_00975, I6J27_13300, I6J27_10275, I6J27_06305, I6J27_09855, I6J27_00860, I6J27_01005, I6J27_04095, I6J27_06365, I6J27_13525, I6J27_02260, I6J27_04090, I6J27_07590, I6J27_07605, I6J27_09600, I6J27_12560, I6J27_12175, I6J27_09710, I6J27_00960, I6J27_03060, I6J27_05545, I6J27_07625, I6J27_01175, I6J27_09910, I6J27_11080, I6J27_02755, I6J27_12245, I6J27_05395, I6J27_08380, I6J27_08845, I6J27_08945, I6J27_08960, I6J27_05835, I6J27_09825, I6J27_11090, I6J27_13730, I6J27_07500, I6J27_07020, I6J27_09820, I6J27_09850, I6J27_03415, I6J27_03410